Schematic overview of the autophagy pathway and target points of its modulators
Autophagy Modulation in Cancer: Current Knowledge on Action and Therapy. Mija Marinković, et al. Oxid Med Cell Longev. 2018;2018:8023821. PMC5831833, F1

Schematic overview of the autophagy pathway and target points of its modulators. Activation of AMPK and inhibition of mTORC, upon nutrient deprivation, lead to ULK complex activation. Subsequently, ULK complex phosphorylates Beclin1, causing VPS34 activation and phagophore formation. Functional ULK complex consists of ULK1, ULK2, FIP200, and ATG13. VPS34, a regulatory subunit, VPS15, and Beclin1 associate with regulatory factor ATG14 forming functional PI3K-Beclin1 complex. Activation of AMPK inhibits the mTORC complex through the TSC/Rheb pathway. Multiple ATG proteins constitute two ubiquitin-like conjugation systems and mediate the generation of lipidated LC3 proteins, which direct LC3 incorporation into the phagophore membrane. Finally, an elongated phagophore closes, forming autophagosome, which then fuses with lysosome, leading to cargo degradation and nutrient recycling. Current approaches of autophagy modulation are targeting various autophagy steps: activation of autophagy by mTOR complex blockage with sorafenib, everolimus, rapamycin, and its analogues; inhibition of autophagy through inhibition of ULK complex by ULK inhibitors; inhibition of PI3K complex with 3-MA or wortmannin; and activation of autophagy through autophagosome formation induction with 5-FU and autophagosome-lysosome fusion block with HCQ and CQ.

Text mining of the figure suggests these Homo sapiens genes: RHEB, ATG14, ULK2, ATG13, ATG12, ATG5, ATG3
Text mining of the figure suggests these Mus musculus genes: Rheb, Atg14, Ulk2, Atg13, Atg12, Atg5, Atg3
